Pathway figure: Overall strategy used in this study
Paper: Precise tuning of the glyoxylate cycle in Escherichia coli for efficient tyrosine production from acetate. Minji Jo, et al. Microb Cell Fact. 2019;18:57. PMC6423740, Fig. 1

Caption: Overall strategy used in this study. a To produce tyrosine from acetate, the SCK1 strain, with amplification of the pathway from PEP to tyrosine, was used []. To further amplify the linear pathway from acetate to PEP, acs (encoding acetyl-CoA synthetase) and pck (encoding phosphoenolpyruvate synthase) were overexpressed. Thereafter, the glyoxylate cycle pathway was precisely controlled by varying the expression of aceA (encoding isocitrate lyase). b A schematic showing the pathway optimization strategy. Acetyl-CoA produced from acetate can be metabolized via two different pathways: oxidation into CO2 and generation of ATP and NADH via TCA cycle, or assimilation as metabolites and cell biomass via the glyoxylate cycle. Replenishment of precursors (PEP from OAA) and energy consumption for tyrosine production should be considered for efficient tyrosine production. This can be implemented by precise control of the glyoxylate cycle. OAA oxaloacetate, CIT citrate, ICT isocitrate, α-KG α-ketoglutarate, SUC succinate, MAL malate, GLY glyoxylate, PEP phosphoenolpyruvate, G-6-P glucose-6-phosphate, E-4-P erythrose-4-phosphate, DHAP dihydroxyacetone phosphate, TYR tyrosine
